CYP4V2 (Homo sapiens): relations recorded in Comparative Toxicogenomics Database
This database curates links between chemicals and genes. Its gene-to-gene pairs are inferred by rule, often only because both genes are linked to the same chemical, so the cited papers may not show a direct effect.

CYP4V2 changes the state of ADH5 [PMID 12196016, 12604204, 28729181].
CYP4V2 controls production of 12-hydroxylauric acid [PMID 28729181].
CYP4V2 has its expression controlled by NOG [PMID 27188386]; TGFB1 [PMID 30165855].
CYP4V2 is affected by (-)-demecolcine [PMID 23649840]; 17beta-estradiol [PMID 30165855]; 2,3,7,8-tetrachlorodibenzodioxine [PMID 20106945]; 2-methylcholine [PMID 21179406]; GW 9662 [PMID 28729181]; N(alpha)-methyl-L-tryptophan [PMID 31054353]; N,N-diethyl-m-toluamide [PMID 27091632]; Vincristine [PMID 23649840]; aflatoxin B1 [PMID 20106945, 27153756]; atrazine [PMID 22378314, 22982499]; benzo[a]pyrene [PMID 32234424]; bis(2-ethylhexyl) phthalate [PMID 31163220]; bisphenol A [PMID 26794494, 27685785, 29275510, 31601247, 31715268]; butanal [PMID 26079696]; cadmium atom [PMID 35301059]; copper(II) sulfate [PMID 19549813]; cyclosporin A [PMID 20106945, 25562108]; dorsomorphin [PMID 27188386]; doxorubicin [PMID 29803840]; fipronil [PMID 27091632]; fulvestrant [PMID 31601247]; methotrexate [PMID 17400583]; perfluorooctanoic acid [PMID 36326898]; sodium arsenite [PMID 34032870]; sunitinib [PMID 31533062].
CYP4V2 is affected by temozolomide [PMID 31758290]; thapsigargin [PMID 22378314]; trichostatin A [PMID 24935251]; tris(2-butoxyethyl) phosphate [PMID 29024780]; urethane [PMID 28818685]; valproic acid [PMID 23179753, 24383497, 26272509, 27188386, 29154799].